Relations between molecules in a Homo sapiens pathway from INOH.
Pathway Commons derived these pairs by rule from the database's reactions. Any PMIDs belong to those reactions, and may not test the pair. Where INOH names a whole class, such as kinases, every member is listed, tested or not.

- cholesterol is consumed under control of CYP7A1 [PMID 1175606, 2384150, 7925343, 11013305, 12093894, 12543708 and 3 more].
- 7alpha-hydroxycholesterol is consumed under control of CYP7A1.
- cholesterol is used to produce 7alpha-hydroxycholesterol [PMID 2384150, 12093894, 12543708].
- 7alpha-hydroxycholesterol is used to produce cholesterol.
- CYP7A1 controls production of cholesterol [PMID 30709899]; 7alpha-hydroxycholesterol [PMID 2384150, 12093894, 12543708, 21147774].

Genes (1): CYP7A1
Small molecules (2): 7alpha-hydroxycholesterol; cholesterol

Pathway: NADPH + Cholesterol + O2 = NADP+ + 7-Hydroxy-cholesterol + H2O ( Steroids metabolism )